Pathway: AMP biosynthesis via salvage pathway
Organism: Acidiphilium cryptum (strain JF-5)

Class: Purine metabolism

Sub-pathway: AMP from ADP
Step 1 of 1: Adenylate kinase, gene adk (Acry_1925), UniProt A5FZU4, EC 2.7.4.3
  AMP + ATP = 2 ADP [RHEA:12973]
  Location: Cytoplasm
  Function: Catalyzes the reversible transfer of the terminal phosphate group between ATP and AMP. Plays an important role in cellular energy homeostasis and in adenine nucleotide metabolism.
  Evidence for the pathway: by sequence model

Sub-pathway: AMP from adenine
Step 1 of 1: Adenine phosphoribosyltransferase, gene apt (Acry_0401), UniProt A5FVJ4, EC 2.4.2.7
  AMP + diphosphate = 5-phospho-alpha-D-ribose 1-diphosphate + adenine [RHEA:16609]
  Location: Cytoplasm
  Evidence for the pathway: by sequence model
